MNXR116231: stachydrine N-demethylase

Reaction: N-methyl-L-proline (MNXM12285) + formaldehyde (MNXM1364673) + NAD(P) (MNXM137) + H2O (WATER) = NAD(P)H (MNXM162231) + L-proline betaine (MNXM18941) + O2 (MNXM735438)
Not balanced or not checked.
Compounds:
- N-methyl-L-proline (MNXM12285; chebi:133743), C6H11NO2, charge 0, SMILES C[NH+]1CCC[C@H]1C(=O)[O-]
- formaldehyde (MNXM1364673; chebi:16842), CH2O, charge 0, SMILES [H]C([H])=O
- NAD(P) (MNXM137; metacycM:NAD-P-OR-NOP), C21H25N7O14P2*, charge -1, SMILES [*]O[C@@H]1[C@H](O)[C@@H](COP(=O)([O-])OP(=O)([O-])OC[C@H]2O[C@@H]([N+]3=CC=CC(C(N)=O)=C3)[C@H](O)[C@@H]2O)O[C@H]1N1C=NC2=C(N)N=CN=C21
- H2O (WATER; mnx:WATER), H2O, charge 0, SMILES [H]O[H]
- NAD(P)H (MNXM162231; metacycM:NADH-P-OR-NOP), C21H26N7O14P2*, charge -2, SMILES [*]O[C@@H]1[C@H](O)[C@@H](COP(=O)([O-])OP(=O)([O-])OC[C@H]2O[C@@H](N3C=CCC(C(N)=O)=C3)[C@H](O)[C@@H]2O)O[C@H]1N1C=NC2=C1N=CN=C2N
- L-proline betaine (MNXM18941; chebi:35280), C7H13NO2, charge 0, SMILES C[N+]1(C)CCC[C@H]1C(=O)[O-]
- O2 (MNXM735438; chebi:15379), O2, charge 0, SMILES O=O
EC numbers: 1.14.13.247 (stachydrine N-demethylase)

The same reaction in each source database:
- MetaCyc R501-RXN: L-proline betaine + NAD(P)H + dioxygen + H+ => N-methyl-L-proline + formaldehyde + NAD(P)+ + H2O
- ModelSEED rxn42406: O2 + H+ + Stachydrine + NADH-P-OR-NOP = H2O + Formaldehyde + monomethyl proline + NAD-P-OR-NOP
